Organism: Bos taurus

Pathways
De Novo Triacylglycerol Biosynthesis TG(8:0/a-15:0/i-15:0) (SMP0110238); De Novo Triacylglycerol Biosynthesis TG(8:0/a-15:0/i-16:0) (SMP0110239); De Novo Triacylglycerol Biosynthesis TG(8:0/a-15:0/i-17:0) (SMP0110240); De Novo Triacylglycerol Biosynthesis TG(8:0/a-15:0/i-18:0) (SMP0110241); De Novo Triacylglycerol Biosynthesis TG(8:0/a-15:0/i-19:0) (SMP0110242); De Novo Triacylglycerol Biosynthesis TG(8:0/a-15:0/i-20:0) (SMP0110243); De Novo Triacylglycerol Biosynthesis TG(8:0/a-15:0/i-21:0) (SMP0110244); De Novo Triacylglycerol Biosynthesis TG(8:0/a-15:0/i-22:0) (SMP0110245); De Novo Triacylglycerol Biosynthesis TG(8:0/a-15:0/i-24:0) (SMP0110246); De Novo Triacylglycerol Biosynthesis TG(8:0/a-17:0/a-17:0) (SMP0110247); De Novo Triacylglycerol Biosynthesis TG(8:0/a-17:0/a-21:0) (SMP0110248); De Novo Triacylglycerol Biosynthesis TG(8:0/a-17:0/a-25:0) (SMP0110249); De Novo Triacylglycerol Biosynthesis TG(8:0/a-17:0/i-12:0) (SMP0110250); De Novo Triacylglycerol Biosynthesis TG(8:0/a-17:0/i-13:0) (SMP0110251); De Novo Triacylglycerol Biosynthesis TG(8:0/a-17:0/i-14:0) (SMP0110252); De Novo Triacylglycerol Biosynthesis TG(8:0/a-17:0/i-15:0) (SMP0110253); De Novo Triacylglycerol Biosynthesis TG(8:0/a-17:0/i-16:0) (SMP0110254); De Novo Triacylglycerol Biosynthesis TG(8:0/a-17:0/i-17:0) (SMP0110255); De Novo Triacylglycerol Biosynthesis TG(8:0/a-17:0/i-18:0) (SMP0110256); De Novo Triacylglycerol Biosynthesis TG(8:0/a-17:0/i-19:0) (SMP0110257); De Novo Triacylglycerol Biosynthesis TG(8:0/a-17:0/i-20:0) (SMP0110258); De Novo Triacylglycerol Biosynthesis TG(8:0/a-17:0/i-21:0) (SMP0110259); De Novo Triacylglycerol Biosynthesis TG(8:0/a-17:0/i-22:0) (SMP0110260); De Novo Triacylglycerol Biosynthesis TG(8:0/a-17:0/i-24:0) (SMP0110261); De Novo Triacylglycerol Biosynthesis TG(8:0/a-21:0/a-21:0) (SMP0110262); De Novo Triacylglycerol Biosynthesis TG(8:0/a-21:0/a-25:0) (SMP0110263); De Novo Triacylglycerol Biosynthesis TG(8:0/a-21:0/i-12:0) (SMP0110264); De Novo Triacylglycerol Biosynthesis TG(8:0/a-21:0/i-13:0) (SMP0110265); De Novo Triacylglycerol Biosynthesis TG(8:0/a-21:0/i-14:0) (SMP0110266); De Novo Triacylglycerol Biosynthesis TG(8:0/a-21:0/i-15:0) (SMP0110267); De Novo Triacylglycerol Biosynthesis TG(8:0/a-21:0/i-16:0) (SMP0110268); De Novo Triacylglycerol Biosynthesis TG(8:0/a-21:0/i-17:0) (SMP0110269); De Novo Triacylglycerol Biosynthesis TG(8:0/a-21:0/i-18:0) (SMP0110270); De Novo Triacylglycerol Biosynthesis TG(8:0/a-21:0/i-19:0) (SMP0110271); De Novo Triacylglycerol Biosynthesis TG(8:0/a-21:0/i-20:0) (SMP0110272); De Novo Triacylglycerol Biosynthesis TG(8:0/a-21:0/i-21:0) (SMP0110273); De Novo Triacylglycerol Biosynthesis TG(8:0/a-21:0/i-22:0) (SMP0110274); De Novo Triacylglycerol Biosynthesis TG(8:0/a-21:0/i-24:0) (SMP0110275); De Novo Triacylglycerol Biosynthesis TG(8:0/a-25:0/a-25:0) (SMP0110276); De Novo Triacylglycerol Biosynthesis TG(8:0/a-25:0/i-12:0) (SMP0110277); De Novo Triacylglycerol Biosynthesis TG(8:0/a-25:0/i-13:0) (SMP0110278); De Novo Triacylglycerol Biosynthesis TG(8:0/a-25:0/i-14:0) (SMP0110279); De Novo Triacylglycerol Biosynthesis TG(8:0/a-25:0/i-15:0) (SMP0110280); De Novo Triacylglycerol Biosynthesis TG(8:0/a-25:0/i-16:0) (SMP0110281); De Novo Triacylglycerol Biosynthesis TG(8:0/a-25:0/i-17:0) (SMP0110282); De Novo Triacylglycerol Biosynthesis TG(8:0/a-25:0/i-18:0) (SMP0110283); De Novo Triacylglycerol Biosynthesis TG(8:0/a-25:0/i-19:0) (SMP0110284); De Novo Triacylglycerol Biosynthesis TG(8:0/a-25:0/i-20:0) (SMP0110285); De Novo Triacylglycerol Biosynthesis TG(8:0/a-25:0/i-21:0) (SMP0110286); De Novo Triacylglycerol Biosynthesis TG(8:0/a-25:0/i-22:0) (SMP0110287); De Novo Triacylglycerol Biosynthesis TG(8:0/a-25:0/i-24:0) (SMP0110288); De Novo Triacylglycerol Biosynthesis TG(8:0/i-12:0/i-12:0) (SMP0110289); De Novo Triacylglycerol Biosynthesis TG(8:0/i-12:0/i-13:0) (SMP0110290); De Novo Triacylglycerol Biosynthesis TG(8:0/i-12:0/i-14:0) (SMP0110291); De Novo Triacylglycerol Biosynthesis TG(8:0/i-12:0/i-15:0) (SMP0110292); De Novo Triacylglycerol Biosynthesis TG(8:0/i-12:0/i-16:0) (SMP0110293); De Novo Triacylglycerol Biosynthesis TG(8:0/i-12:0/i-17:0) (SMP0110294); De Novo Triacylglycerol Biosynthesis TG(8:0/i-12:0/i-18:0) (SMP0110295); De Novo Triacylglycerol Biosynthesis TG(8:0/i-12:0/i-19:0) (SMP0110296); De Novo Triacylglycerol Biosynthesis TG(8:0/i-12:0/i-20:0) (SMP0110297); De Novo Triacylglycerol Biosynthesis TG(8:0/i-12:0/i-21:0) (SMP0110298); De Novo Triacylglycerol Biosynthesis TG(8:0/i-12:0/i-22:0) (SMP0110299); De Novo Triacylglycerol Biosynthesis TG(8:0/i-12:0/i-24:0) (SMP0110300); De Novo Triacylglycerol Biosynthesis TG(8:0/i-13:0/i-13:0) (SMP0110301); De Novo Triacylglycerol Biosynthesis TG(8:0/i-13:0/i-14:0) (SMP0110302); De Novo Triacylglycerol Biosynthesis TG(8:0/i-13:0/i-15:0) (SMP0110303); De Novo Triacylglycerol Biosynthesis TG(8:0/i-13:0/i-16:0) (SMP0110304); De Novo Triacylglycerol Biosynthesis TG(8:0/i-13:0/i-17:0) (SMP0110305); De Novo Triacylglycerol Biosynthesis TG(8:0/i-13:0/i-18:0) (SMP0110306); De Novo Triacylglycerol Biosynthesis TG(8:0/i-13:0/i-19:0) (SMP0110307); De Novo Triacylglycerol Biosynthesis TG(8:0/i-13:0/i-20:0) (SMP0110308); De Novo Triacylglycerol Biosynthesis TG(8:0/i-13:0/i-21:0) (SMP0110309); De Novo Triacylglycerol Biosynthesis TG(8:0/i-13:0/i-22:0) (SMP0110310); De Novo Triacylglycerol Biosynthesis TG(8:0/i-13:0/i-24:0) (SMP0110311); De Novo Triacylglycerol Biosynthesis TG(8:0/i-14:0/i-14:0) (SMP0110312); De Novo Triacylglycerol Biosynthesis TG(8:0/i-14:0/i-15:0) (SMP0110313); De Novo Triacylglycerol Biosynthesis TG(8:0/i-14:0/i-16:0) (SMP0110314); De Novo Triacylglycerol Biosynthesis TG(8:0/i-14:0/i-17:0) (SMP0110315); De Novo Triacylglycerol Biosynthesis TG(8:0/i-14:0/i-18:0) (SMP0110316); De Novo Triacylglycerol Biosynthesis TG(8:0/i-14:0/i-19:0) (SMP0110317); De Novo Triacylglycerol Biosynthesis TG(8:0/i-14:0/i-20:0) (SMP0110318); De Novo Triacylglycerol Biosynthesis TG(8:0/i-14:0/i-21:0) (SMP0110319); De Novo Triacylglycerol Biosynthesis TG(8:0/i-14:0/i-22:0) (SMP0110320); De Novo Triacylglycerol Biosynthesis TG(8:0/i-14:0/i-24:0) (SMP0110321); De Novo Triacylglycerol Biosynthesis TG(8:0/i-15:0/i-15:0) (SMP0110322); De Novo Triacylglycerol Biosynthesis TG(8:0/i-15:0/i-16:0) (SMP0110323); De Novo Triacylglycerol Biosynthesis TG(8:0/i-15:0/i-17:0) (SMP0110324); De Novo Triacylglycerol Biosynthesis TG(8:0/i-15:0/i-18:0) (SMP0110325); De Novo Triacylglycerol Biosynthesis TG(8:0/i-15:0/i-19:0) (SMP0110326); De Novo Triacylglycerol Biosynthesis TG(8:0/i-15:0/i-20:0) (SMP0110327); De Novo Triacylglycerol Biosynthesis TG(8:0/i-15:0/i-21:0) (SMP0110328); De Novo Triacylglycerol Biosynthesis TG(8:0/i-15:0/i-22:0) (SMP0110329); De Novo Triacylglycerol Biosynthesis TG(8:0/i-15:0/i-24:0) (SMP0110330); De Novo Triacylglycerol Biosynthesis TG(8:0/i-16:0/i-16:0) (SMP0110331); De Novo Triacylglycerol Biosynthesis TG(8:0/i-16:0/i-17:0) (SMP0110332); De Novo Triacylglycerol Biosynthesis TG(8:0/i-16:0/i-18:0) (SMP0110333); De Novo Triacylglycerol Biosynthesis TG(8:0/i-16:0/i-19:0) (SMP0110334); De Novo Triacylglycerol Biosynthesis TG(8:0/i-16:0/i-20:0) (SMP0110335); De Novo Triacylglycerol Biosynthesis TG(8:0/i-16:0/i-21:0) (SMP0110336); De Novo Triacylglycerol Biosynthesis TG(8:0/i-16:0/i-22:0) (SMP0110337); De Novo Triacylglycerol Biosynthesis TG(8:0/i-16:0/i-24:0) (SMP0110338); De Novo Triacylglycerol Biosynthesis TG(8:0/i-17:0/i-17:0) (SMP0110339); De Novo Triacylglycerol Biosynthesis TG(8:0/i-17:0/i-18:0) (SMP0110340); De Novo Triacylglycerol Biosynthesis TG(8:0/i-17:0/i-19:0) (SMP0110341); De Novo Triacylglycerol Biosynthesis TG(8:0/i-17:0/i-20:0) (SMP0110342); De Novo Triacylglycerol Biosynthesis TG(8:0/i-17:0/i-21:0) (SMP0110343); De Novo Triacylglycerol Biosynthesis TG(8:0/i-17:0/i-22:0) (SMP0110344); De Novo Triacylglycerol Biosynthesis TG(8:0/i-17:0/i-24:0) (SMP0110345); De Novo Triacylglycerol Biosynthesis TG(8:0/i-18:0/i-18:0) (SMP0110346); De Novo Triacylglycerol Biosynthesis TG(8:0/i-18:0/i-19:0) (SMP0110347); De Novo Triacylglycerol Biosynthesis TG(8:0/i-18:0/i-20:0) (SMP0110348); De Novo Triacylglycerol Biosynthesis TG(8:0/i-18:0/i-21:0) (SMP0110349); De Novo Triacylglycerol Biosynthesis TG(8:0/i-18:0/i-22:0) (SMP0110350); De Novo Triacylglycerol Biosynthesis TG(8:0/i-18:0/i-24:0) (SMP0110351); De Novo Triacylglycerol Biosynthesis TG(8:0/i-19:0/i-19:0) (SMP0110352); De Novo Triacylglycerol Biosynthesis TG(8:0/i-19:0/i-20:0) (SMP0110353); De Novo Triacylglycerol Biosynthesis TG(8:0/i-19:0/i-21:0) (SMP0110354); De Novo Triacylglycerol Biosynthesis TG(8:0/i-19:0/i-22:0) (SMP0110355); De Novo Triacylglycerol Biosynthesis TG(8:0/i-19:0/i-24:0) (SMP0110356); De Novo Triacylglycerol Biosynthesis TG(8:0/i-20:0/i-20:0) (SMP0110357); De Novo Triacylglycerol Biosynthesis TG(8:0/i-20:0/i-21:0) (SMP0110358); De Novo Triacylglycerol Biosynthesis TG(8:0/i-20:0/i-22:0) (SMP0110359); De Novo Triacylglycerol Biosynthesis TG(8:0/i-20:0/i-24:0) (SMP0110360); De Novo Triacylglycerol Biosynthesis TG(8:0/i-21:0/i-21:0) (SMP0110361); De Novo Triacylglycerol Biosynthesis TG(8:0/i-21:0/i-22:0) (SMP0110362); De Novo Triacylglycerol Biosynthesis TG(8:0/i-21:0/i-24:0) (SMP0110363); De Novo Triacylglycerol Biosynthesis TG(8:0/i-22:0/i-22:0) (SMP0110364); De Novo Triacylglycerol Biosynthesis TG(8:0/i-22:0/i-24:0) (SMP0110365); De Novo Triacylglycerol Biosynthesis TG(8:0/i-24:0/i-24:0) (SMP0110366); De Novo Triacylglycerol Biosynthesis TG(a-21:0/12:0/12:0) (SMP0110367); De Novo Triacylglycerol Biosynthesis TG(a-21:0/12:0/13:0) (SMP0110368); De Novo Triacylglycerol Biosynthesis TG(a-21:0/12:0/14:0) (SMP0110369); De Novo Triacylglycerol Biosynthesis TG(a-21:0/12:0/15:0) (SMP0110370); De Novo Triacylglycerol Biosynthesis TG(a-21:0/12:0/16:0) (SMP0110371); De Novo Triacylglycerol Biosynthesis TG(a-21:0/12:0/17:0) (SMP0110372); De Novo Triacylglycerol Biosynthesis TG(a-21:0/12:0/18:0) (SMP0110373); De Novo Triacylglycerol Biosynthesis TG(a-21:0/12:0/a-13:0) (SMP0110374); De Novo Triacylglycerol Biosynthesis TG(a-21:0/12:0/a-15:0) (SMP0110375); De Novo Triacylglycerol Biosynthesis TG(a-21:0/12:0/a-17:0) (SMP0110376); De Novo Triacylglycerol Biosynthesis TG(a-21:0/12:0/a-25:0) (SMP0110377); De Novo Triacylglycerol Biosynthesis TG(a-21:0/12:0/i-12:0) (SMP0110378); De Novo Triacylglycerol Biosynthesis TG(a-21:0/12:0/i-13:0) (SMP0110379); De Novo Triacylglycerol Biosynthesis TG(a-21:0/12:0/i-14:0) (SMP0110380); De Novo Triacylglycerol Biosynthesis TG(a-21:0/12:0/i-15:0) (SMP0110381); De Novo Triacylglycerol Biosynthesis TG(a-21:0/12:0/i-16:0) (SMP0110382); De Novo Triacylglycerol Biosynthesis TG(a-21:0/12:0/i-17:0) (SMP0110383); De Novo Triacylglycerol Biosynthesis TG(a-21:0/12:0/i-18:0) (SMP0110384); De Novo Triacylglycerol Biosynthesis TG(a-21:0/12:0/i-19:0) (SMP0110385); De Novo Triacylglycerol Biosynthesis TG(a-21:0/12:0/i-20:0) (SMP0110386); De Novo Triacylglycerol Biosynthesis TG(a-21:0/12:0/i-21:0) (SMP0110387); De Novo Triacylglycerol Biosynthesis TG(a-21:0/12:0/i-22:0) (SMP0110388); De Novo Triacylglycerol Biosynthesis TG(a-21:0/12:0/i-24:0) (SMP0110389); De Novo Triacylglycerol Biosynthesis TG(a-21:0/13:0/13:0) (SMP0110390); De Novo Triacylglycerol Biosynthesis TG(a-21:0/13:0/14:0) (SMP0110391); De Novo Triacylglycerol Biosynthesis TG(a-21:0/13:0/15:0) (SMP0110392); De Novo Triacylglycerol Biosynthesis TG(a-21:0/13:0/16:0) (SMP0110393); De Novo Triacylglycerol Biosynthesis TG(a-21:0/13:0/17:0) (SMP0110394); De Novo Triacylglycerol Biosynthesis TG(a-21:0/13:0/18:0) (SMP0110395); De Novo Triacylglycerol Biosynthesis TG(a-21:0/13:0/a-13:0) (SMP0110396); De Novo Triacylglycerol Biosynthesis TG(a-21:0/13:0/a-15:0) (SMP0110397); De Novo Triacylglycerol Biosynthesis TG(a-21:0/13:0/a-17:0) (SMP0110398); De Novo Triacylglycerol Biosynthesis TG(a-21:0/13:0/a-25:0) (SMP0110399); De Novo Triacylglycerol Biosynthesis TG(a-21:0/13:0/i-12:0) (SMP0110400); De Novo Triacylglycerol Biosynthesis TG(a-21:0/13:0/i-13:0) (SMP0110401); De Novo Triacylglycerol Biosynthesis TG(a-21:0/13:0/i-14:0) (SMP0110402); De Novo Triacylglycerol Biosynthesis TG(a-21:0/13:0/i-15:0) (SMP0110403); De Novo Triacylglycerol Biosynthesis TG(a-21:0/13:0/i-16:0) (SMP0110404); De Novo Triacylglycerol Biosynthesis TG(a-21:0/13:0/i-17:0) (SMP0110405); De Novo Triacylglycerol Biosynthesis TG(a-21:0/13:0/i-18:0) (SMP0110406); De Novo Triacylglycerol Biosynthesis TG(a-21:0/13:0/i-19:0) (SMP0110407); De Novo Triacylglycerol Biosynthesis TG(a-21:0/13:0/i-20:0) (SMP0110408); De Novo Triacylglycerol Biosynthesis TG(a-21:0/13:0/i-21:0) (SMP0110409); De Novo Triacylglycerol Biosynthesis TG(a-21:0/13:0/i-22:0) (SMP0110410); De Novo Triacylglycerol Biosynthesis TG(a-21:0/13:0/i-24:0) (SMP0110411); De Novo Triacylglycerol Biosynthesis TG(a-21:0/14:0/14:0) (SMP0110412); De Novo Triacylglycerol Biosynthesis TG(a-21:0/14:0/15:0) (SMP0110413); De Novo Triacylglycerol Biosynthesis TG(a-21:0/14:0/16:0) (SMP0110414); De Novo Triacylglycerol Biosynthesis TG(a-21:0/14:0/17:0) (SMP0110415); De Novo Triacylglycerol Biosynthesis TG(a-21:0/14:0/18:0) (SMP0110416); De Novo Triacylglycerol Biosynthesis TG(a-21:0/14:0/a-13:0) (SMP0110417); De Novo Triacylglycerol Biosynthesis TG(a-21:0/14:0/a-15:0) (SMP0110418); De Novo Triacylglycerol Biosynthesis TG(a-21:0/14:0/a-17:0) (SMP0110419); De Novo Triacylglycerol Biosynthesis TG(a-21:0/14:0/a-25:0) (SMP0110420); De Novo Triacylglycerol Biosynthesis TG(a-21:0/14:0/i-12:0) (SMP0110421); De Novo Triacylglycerol Biosynthesis TG(a-21:0/14:0/i-13:0) (SMP0110422); De Novo Triacylglycerol Biosynthesis TG(a-21:0/14:0/i-14:0) (SMP0110423); De Novo Triacylglycerol Biosynthesis TG(a-21:0/14:0/i-15:0) (SMP0110424); De Novo Triacylglycerol Biosynthesis TG(a-21:0/14:0/i-16:0) (SMP0110425); De Novo Triacylglycerol Biosynthesis TG(a-21:0/14:0/i-17:0) (SMP0110426); De Novo Triacylglycerol Biosynthesis TG(a-21:0/14:0/i-18:0) (SMP0110427); De Novo Triacylglycerol Biosynthesis TG(a-21:0/14:0/i-19:0) (SMP0110428); De Novo Triacylglycerol Biosynthesis TG(a-21:0/14:0/i-20:0) (SMP0110429); De Novo Triacylglycerol Biosynthesis TG(a-21:0/14:0/i-21:0) (SMP0110430); De Novo Triacylglycerol Biosynthesis TG(a-21:0/14:0/i-22:0) (SMP0110431); De Novo Triacylglycerol Biosynthesis TG(a-21:0/14:0/i-24:0) (SMP0110432); De Novo Triacylglycerol Biosynthesis TG(a-21:0/15:0/15:0) (SMP0110433); De Novo Triacylglycerol Biosynthesis TG(a-21:0/15:0/16:0) (SMP0110434); De Novo Triacylglycerol Biosynthesis TG(a-21:0/15:0/17:0) (SMP0110435); De Novo Triacylglycerol Biosynthesis TG(a-21:0/15:0/18:0) (SMP0110436); De Novo Triacylglycerol Biosynthesis TG(a-21:0/15:0/a-13:0) (SMP0110437); De Novo Triacylglycerol Biosynthesis TG(a-21:0/15:0/a-15:0) (SMP0110438); De Novo Triacylglycerol Biosynthesis TG(a-21:0/15:0/a-17:0) (SMP0110439); De Novo Triacylglycerol Biosynthesis TG(a-21:0/15:0/a-25:0) (SMP0110440); De Novo Triacylglycerol Biosynthesis TG(a-21:0/15:0/i-12:0) (SMP0110441); De Novo Triacylglycerol Biosynthesis TG(a-21:0/15:0/i-13:0) (SMP0110442); De Novo Triacylglycerol Biosynthesis TG(a-21:0/15:0/i-14:0) (SMP0110443); De Novo Triacylglycerol Biosynthesis TG(a-21:0/15:0/i-15:0) (SMP0110444); De Novo Triacylglycerol Biosynthesis TG(a-21:0/15:0/i-16:0) (SMP0110445); De Novo Triacylglycerol Biosynthesis TG(a-21:0/15:0/i-17:0) (SMP0110446); De Novo Triacylglycerol Biosynthesis TG(a-21:0/15:0/i-18:0) (SMP0110447); De Novo Triacylglycerol Biosynthesis TG(a-21:0/15:0/i-19:0) (SMP0110448); De Novo Triacylglycerol Biosynthesis TG(a-21:0/15:0/i-20:0) (SMP0110449); De Novo Triacylglycerol Biosynthesis TG(a-21:0/15:0/i-21:0) (SMP0110450); De Novo Triacylglycerol Biosynthesis TG(a-21:0/15:0/i-22:0) (SMP0110451); De Novo Triacylglycerol Biosynthesis TG(a-21:0/15:0/i-24:0) (SMP0110452); De Novo Triacylglycerol Biosynthesis TG(a-21:0/16:0/16:0) (SMP0110453); De Novo Triacylglycerol Biosynthesis TG(a-21:0/16:0/17:0) (SMP0110454); De Novo Triacylglycerol Biosynthesis TG(a-21:0/16:0/18:0) (SMP0110455); De Novo Triacylglycerol Biosynthesis TG(a-21:0/16:0/a-13:0) (SMP0110456); De Novo Triacylglycerol Biosynthesis TG(a-21:0/16:0/a-15:0) (SMP0110457); De Novo Triacylglycerol Biosynthesis TG(a-21:0/16:0/a-17:0) (SMP0110458); De Novo Triacylglycerol Biosynthesis TG(a-21:0/16:0/a-25:0) (SMP0110459); De Novo Triacylglycerol Biosynthesis TG(a-21:0/16:0/i-12:0) (SMP0110460); De Novo Triacylglycerol Biosynthesis TG(a-21:0/16:0/i-13:0) (SMP0110461); De Novo Triacylglycerol Biosynthesis TG(a-21:0/16:0/i-14:0) (SMP0110462); De Novo Triacylglycerol Biosynthesis TG(a-21:0/16:0/i-15:0) (SMP0110463); De Novo Triacylglycerol Biosynthesis TG(a-21:0/16:0/i-16:0) (SMP0110464); De Novo Triacylglycerol Biosynthesis TG(a-21:0/16:0/i-17:0) (SMP0110465); De Novo Triacylglycerol Biosynthesis TG(a-21:0/16:0/i-18:0) (SMP0110466); De Novo Triacylglycerol Biosynthesis TG(a-21:0/16:0/i-19:0) (SMP0110467); De Novo Triacylglycerol Biosynthesis TG(a-21:0/16:0/i-20:0) (SMP0110468); De Novo Triacylglycerol Biosynthesis TG(a-21:0/16:0/i-21:0) (SMP0110469); De Novo Triacylglycerol Biosynthesis TG(a-21:0/16:0/i-22:0) (SMP0110470); De Novo Triacylglycerol Biosynthesis TG(a-21:0/16:0/i-24:0) (SMP0110471); De Novo Triacylglycerol Biosynthesis TG(a-21:0/17:0/17:0) (SMP0110472); De Novo Triacylglycerol Biosynthesis TG(a-21:0/17:0/18:0) (SMP0110473); De Novo Triacylglycerol Biosynthesis TG(a-21:0/17:0/a-13:0) (SMP0110474); De Novo Triacylglycerol Biosynthesis TG(a-21:0/17:0/a-15:0) (SMP0110475); De Novo Triacylglycerol Biosynthesis TG(a-21:0/17:0/a-17:0) (SMP0110476); De Novo Triacylglycerol Biosynthesis TG(a-21:0/17:0/a-25:0) (SMP0110477); De Novo Triacylglycerol Biosynthesis TG(a-21:0/17:0/i-12:0) (SMP0110478); De Novo Triacylglycerol Biosynthesis TG(a-21:0/17:0/i-13:0) (SMP0110479); De Novo Triacylglycerol Biosynthesis TG(a-21:0/17:0/i-14:0) (SMP0110480); De Novo Triacylglycerol Biosynthesis TG(a-21:0/17:0/i-15:0) (SMP0110481); De Novo Triacylglycerol Biosynthesis TG(a-21:0/17:0/i-16:0) (SMP0110482); De Novo Triacylglycerol Biosynthesis TG(a-21:0/17:0/i-17:0) (SMP0110483); De Novo Triacylglycerol Biosynthesis TG(a-21:0/17:0/i-18:0) (SMP0110484); De Novo Triacylglycerol Biosynthesis TG(a-21:0/17:0/i-19:0) (SMP0110485); De Novo Triacylglycerol Biosynthesis TG(a-21:0/17:0/i-20:0) (SMP0110486); De Novo Triacylglycerol Biosynthesis TG(a-21:0/17:0/i-21:0) (SMP0110487); De Novo Triacylglycerol Biosynthesis TG(a-21:0/17:0/i-22:0) (SMP0110488); De Novo Triacylglycerol Biosynthesis TG(a-21:0/17:0/i-24:0) (SMP0110489); De Novo Triacylglycerol Biosynthesis TG(a-21:0/18:0/18:0) (SMP0110490); De Novo Triacylglycerol Biosynthesis TG(a-21:0/18:0/a-13:0) (SMP0110491); De Novo Triacylglycerol Biosynthesis TG(a-21:0/18:0/a-15:0) (SMP0110492); De Novo Triacylglycerol Biosynthesis TG(a-21:0/18:0/a-17:0) (SMP0110493); De Novo Triacylglycerol Biosynthesis TG(a-21:0/18:0/a-25:0) (SMP0110494); De Novo Triacylglycerol Biosynthesis TG(a-21:0/18:0/i-12:0) (SMP0110495); De Novo Triacylglycerol Biosynthesis TG(a-21:0/18:0/i-13:0) (SMP0110496); De Novo Triacylglycerol Biosynthesis TG(a-21:0/18:0/i-14:0) (SMP0110497); De Novo Triacylglycerol Biosynthesis TG(a-21:0/18:0/i-15:0) (SMP0110498); De Novo Triacylglycerol Biosynthesis TG(a-21:0/18:0/i-16:0) (SMP0110499); De Novo Triacylglycerol Biosynthesis TG(a-21:0/18:0/i-17:0) (SMP0110500); De Novo Triacylglycerol Biosynthesis TG(a-21:0/18:0/i-18:0) (SMP0110501); De Novo Triacylglycerol Biosynthesis TG(a-21:0/18:0/i-19:0) (SMP0110502); De Novo Triacylglycerol Biosynthesis TG(a-21:0/18:0/i-20:0) (SMP0110503); De Novo Triacylglycerol Biosynthesis TG(a-21:0/18:0/i-21:0) (SMP0110504); De Novo Triacylglycerol Biosynthesis TG(a-21:0/18:0/i-22:0) (SMP0110505); De Novo Triacylglycerol Biosynthesis TG(a-21:0/18:0/i-24:0) (SMP0110506); De Novo Triacylglycerol Biosynthesis TG(a-21:0/a-13:0/a-13:0) (SMP0110507); De Novo Triacylglycerol Biosynthesis TG(a-21:0/a-13:0/a-15:0) (SMP0110508); De Novo Triacylglycerol Biosynthesis TG(a-21:0/a-13:0/a-17:0) (SMP0110509); De Novo Triacylglycerol Biosynthesis TG(a-21:0/a-13:0/a-25:0) (SMP0110510); De Novo Triacylglycerol Biosynthesis TG(a-21:0/a-13:0/i-12:0) (SMP0110511); De Novo Triacylglycerol Biosynthesis TG(a-21:0/a-13:0/i-13:0) (SMP0110512); De Novo Triacylglycerol Biosynthesis TG(a-21:0/a-13:0/i-14:0) (SMP0110513); De Novo Triacylglycerol Biosynthesis TG(a-21:0/a-13:0/i-15:0) (SMP0110514); De Novo Triacylglycerol Biosynthesis TG(a-21:0/a-13:0/i-17:0) (SMP0110515); De Novo Triacylglycerol Biosynthesis TG(a-21:0/a-13:0/i-18:0) (SMP0110516); De Novo Triacylglycerol Biosynthesis TG(a-21:0/a-13:0/i-19:0) (SMP0110517); De Novo Triacylglycerol Biosynthesis TG(a-21:0/a-13:0/i-20:0) (SMP0110518); De Novo Triacylglycerol Biosynthesis TG(a-21:0/a-13:0/i-21:0) (SMP0110519); De Novo Triacylglycerol Biosynthesis TG(a-21:0/a-13:0/i-22:0) (SMP0110520); De Novo Triacylglycerol Biosynthesis TG(a-21:0/a-13:0/i-24:0) (SMP0110521); De Novo Triacylglycerol Biosynthesis TG(a-21:0/a-15:0/a-15:0) (SMP0110522); De Novo Triacylglycerol Biosynthesis TG(a-21:0/a-15:0/a-17:0) (SMP0110523); De Novo Triacylglycerol Biosynthesis TG(a-21:0/a-15:0/a-25:0) (SMP0110524); De Novo Triacylglycerol Biosynthesis TG(a-21:0/a-15:0/i-12:0) (SMP0110525); De Novo Triacylglycerol Biosynthesis TG(a-21:0/a-15:0/i-13:0) (SMP0110526); De Novo Triacylglycerol Biosynthesis TG(a-21:0/a-15:0/i-14:0) (SMP0110527); De Novo Triacylglycerol Biosynthesis TG(a-21:0/a-15:0/i-15:0) (SMP0110528); De Novo Triacylglycerol Biosynthesis TG(a-21:0/a-15:0/i-16:0) (SMP0110529); De Novo Triacylglycerol Biosynthesis TG(a-21:0/a-15:0/i-17:0) (SMP0110530); De Novo Triacylglycerol Biosynthesis TG(a-21:0/a-15:0/i-18:0) (SMP0110531); De Novo Triacylglycerol Biosynthesis TG(a-21:0/a-15:0/i-19:0) (SMP0110532); De Novo Triacylglycerol Biosynthesis TG(a-21:0/a-15:0/i-20:0) (SMP0110533); De Novo Triacylglycerol Biosynthesis TG(a-21:0/a-15:0/i-21:0) (SMP0110534); De Novo Triacylglycerol Biosynthesis TG(a-21:0/a-15:0/i-22:0) (SMP0110535); De Novo Triacylglycerol Biosynthesis TG(a-21:0/a-15:0/i-24:0) (SMP0110536); De Novo Triacylglycerol Biosynthesis TG(a-21:0/a-17:0/a-17:0) (SMP0110537); De Novo Triacylglycerol Biosynthesis TG(a-21:0/a-17:0/a-25:0) (SMP0110538); De Novo Triacylglycerol Biosynthesis TG(a-21:0/a-17:0/i-12:0) (SMP0110539); De Novo Triacylglycerol Biosynthesis TG(a-21:0/a-17:0/i-13:0) (SMP0110540); De Novo Triacylglycerol Biosynthesis TG(a-21:0/a-17:0/i-14:0) (SMP0110541); De Novo Triacylglycerol Biosynthesis TG(a-21:0/a-17:0/i-15:0) (SMP0110542); De Novo Triacylglycerol Biosynthesis TG(a-21:0/a-17:0/i-16:0) (SMP0110543); De Novo Triacylglycerol Biosynthesis TG(a-21:0/a-17:0/i-17:0) (SMP0110544); De Novo Triacylglycerol Biosynthesis TG(a-21:0/a-17:0/i-18:0) (SMP0110545); De Novo Triacylglycerol Biosynthesis TG(a-21:0/a-17:0/i-19:0) (SMP0110546); De Novo Triacylglycerol Biosynthesis TG(a-21:0/a-17:0/i-20:0) (SMP0110547); De Novo Triacylglycerol Biosynthesis TG(a-21:0/a-17:0/i-21:0) (SMP0110548); De Novo Triacylglycerol Biosynthesis TG(a-21:0/a-17:0/i-22:0) (SMP0110549); De Novo Triacylglycerol Biosynthesis TG(a-21:0/a-17:0/i-24:0) (SMP0110550); De Novo Triacylglycerol Biosynthesis TG(a-21:0/a-21:0/12:0) (SMP0110551); De Novo Triacylglycerol Biosynthesis TG(a-21:0/a-21:0/13:0) (SMP0110552); De Novo Triacylglycerol Biosynthesis TG(a-21:0/a-21:0/14:0) (SMP0110553); De Novo Triacylglycerol Biosynthesis TG(a-21:0/a-21:0/15:0) (SMP0110554); De Novo Triacylglycerol Biosynthesis TG(a-21:0/a-21:0/16:0) (SMP0110555); De Novo Triacylglycerol Biosynthesis TG(a-21:0/a-21:0/17:0) (SMP0110556); De Novo Triacylglycerol Biosynthesis TG(a-21:0/a-21:0/18:0) (SMP0110557)

Protein: Dihydroxyacetone phosphate acyltransferase (gene GNPAT, UniProt A4IF87, BMDBP00212) (part 42 of 47)